Organism: Erwinia carotovora subsp. atroseptica SCRI1043
Source: RegPrecise 3
Regulator type: Transcription factor
Size: 2 genes in 1 operons
Method: comparative genomics reconstruction; positions are relative to the first gene's start codon

Regulated operons:
- gabT-gabD. Site: GTGGATCC-(15)-CTGGCACT-(7)-AGAACCAT at -145 (score 12.1). Genes: gabT (ECA2053): Gamma-aminobutyrate:alpha-ketoglutarate aminotransferase (EC 2.6.1.19); gabD (ECA2054): Succinate-semialdehyde dehydrogenase [NADP+] (EC 1.2.1.16).

Regulon: GabR regulon
Biological process: Gamma-aminobutyrate utilization
Effector: Gamma-aminobutyric acid
Regulator family: GntR/MocR
Regulator locus tag: ECA2052
Regulog: GabR - Enterobacteriales
